Pathway figure: Originally proposed biosynthetic pathway for fosfomycin biosynthesis (dashed arrow) and more recent revised pathway involving FomC and 2-HEP
Paper: Biosynthesis of Phosphonic and Phosphinic Acid Natural Products. William W. Metcalf, et al. Annu Rev Biochem. ;78:65-94. PMC2729427, F3
